dTDP-galactose (cpd01423) in ModelSEED biochemistry

formula C16H24N2O16P2, charge -2, mass 562.0; SMILES Cc1cn([C@H]2C[C@H](O)[C@@H](COP(=O)([O-])OP(=O)([O-])O[C@H]3O[C@H](CO)[C@H](O)[C@H](O)[C@H]3O)O2)c(=O)[nH]c1=O; InChIKey YSYKRGRSMLTJNL-OAOVJFGZSA-L

Synonyms: dTDP-D-galactose; dTDP-alpha-D-galactose

KEGG C02097; MetaCyc DTDP-D-GALACTOSE

Formed in:
- H+ + D-Galactose 1-phosphate + TTP <=> PPi + dTDP-galactose (rxn01676, EC 2.7.7.32)
- dTDPglucose <=> dTDP-galactose (rxn02138, EC 5.1.3.2)
Consumed in:
- H2O + 2 NAD + dTDP-galactose <=> 2 NADH + 3 H+ + dTDP-D-galacturonate (rxn02708, EC 1.1.1.186)
- H2O + 2 NADP + dTDP-galactose <=> 2 NADPH + 3 H+ + dTDP-D-galacturonate (rxn04948, EC 1.1.1.186)